Organism: Shewanella baltica (strain OS155 / ATCC BAA-1091)

Sub-pathway: D-glyceraldehyde 3-phosphate and acetaldehyde from 2-deoxy-alpha-D-ribose 1-phosphate
Step 1 of 2: Phosphopentomutase, gene deoB (Sbal_3225), UniProt A3D7J2, EC 5.4.2.7
  2-deoxy-alpha-D-ribose 1-phosphate = 2-deoxy-D-ribose 5-phosphate [RHEA:27658]
  alpha-D-ribose 1-phosphate = D-ribose 5-phosphate [RHEA:18793]
  Cofactors: Mn(2+)
  Location: Cytoplasm
  Evidence for the pathway: by sequence model
Step 2 of 2: Deoxyribose-phosphate aldolase, gene deoC (Sbal_3227), UniProt A3D7J4, EC 4.1.2.4
  2-deoxy-D-ribose 5-phosphate = D-glyceraldehyde 3-phosphate + acetaldehyde [RHEA:12821]
  Location: Cytoplasm
  Function: Catalyzes a reversible aldol reaction between acetaldehyde and D-glyceraldehyde 3-phosphate to generate 2-deoxy-D-ribose 5-phosphate.
  Evidence for the pathway: by sequence model

Pathway: 2-deoxy-D-ribose 1-phosphate degradation (carbohydrate degradation) in Shewanella baltica (strain OS155 / ATCC BAA-1091).
